cystathionine-β-lyase / L-cysteine desulfhydrase (Uncharacterized trans-sulfuration enzyme YHR112C, YHR112C, UniProt P38716)

Organism: Saccharomyces cerevisiae S288C
Copies in the complex: 4

Reactions catalysed:
L-Cysteine => Hydrogen Ion + Hydrogen sulfide + 2-Aminoacrylic acid